IFT27: pathway-derived functional interactions
Reactome functional interaction network. Organism: Homo sapiens.

IFT27 is functionally linked, without direction, to [same complex, shared input] CLUAP1, DYNC2H1, DYNC2I1, DYNC2I2, DYNC2LI1, DYNLL1, DYNLL2, DYNLRB1, DYNLRB2, IFT122, IFT140, IFT172, IFT20, IFT22, IFT25, IFT43, IFT46, IFT52, IFT56, IFT57, IFT70B, IFT74, IFT80, IFT81, IFT88, KIF3A, KIF3B, KIF3C, KIFAP3, TRAF3IP1, TTC21B, WDR19, WDR35.